Reaction: (3Z)-dodecenoyl-CoA (MNXM1103969) + acetyl-CoA (MNXM1104266) = 3-oxo-(5Z-tetradecenoyl)-CoA (MNXM147795) + CoA (MNXM727276)
Mass and charge balanced.
Compounds:
- (3Z)-dodecenoyl-CoA (MNXM1103969; chebi:58543), C33H52N7O17P3S, charge -4, SMILES CCCCCCCC/C=C\CC(=O)SCCNC(=O)CCNC(=O)[C@H](O)C(C)(C)COP(=O)([O-])OP(=O)([O-])OC[C@H]1O[C@@H](N2C=NC3=C2N=CN=C3N)[C@H](O)[C@@H]1OP(=O)([O-])[O-]
- acetyl-CoA (MNXM1104266; chebi:57288), C23H34N7O17P3S, charge -4, SMILES CC(=O)SCCNC(=O)CCNC(=O)[C@H](O)C(C)(C)COP(=O)([O-])OP(=O)([O-])OC[C@H]1O[C@@H](N2C=NC3=C2N=CN=C3N)[C@H](O)[C@@H]1OP(=O)([O-])[O-]
- 3-oxo-(5Z-tetradecenoyl)-CoA (MNXM147795; chebi:87707), C35H54N7O18P3S, charge -4, SMILES CCCCCCCC/C=C\CC(=O)CC(=O)SCCNC(=O)CCNC(=O)[C@H](O)C(C)(C)COP(=O)([O-])OP(=O)([O-])OC[C@H]1O[C@@H](N2C=NC3=C2N=CN=C3N)[C@H](O)[C@@H]1OP(=O)([O-])[O-]
- CoA (MNXM727276; chebi:57287), C21H32N7O16P3S, charge -4, SMILES CC(C)(COP(=O)([O-])OP(=O)([O-])OC[C@H]1O[C@@H](N2C=NC3=C2N=CN=C3N)[C@H](O)[C@@H]1OP(=O)([O-])[O-])[C@@H](O)C(=O)NCCC(=O)NCCS

The same reaction in each source database:
- MetaCyc: (3Z)-dodec-3-enoyl-CoA + acetyl-CoA <=> 3-oxo-(5Z)-tetradecenoyl-CoA + coenzyme A
- Rhea: 3-oxo-(5Z-tetradecenoyl)-CoA + CoA = (3Z)-dodecenoyl-CoA + acetyl-CoA
- ModelSEED: Acetyl-CoA + (3Z)-Dodecenoyl-CoA = CoA + 3-keto-5-cis-tetradecenoyl-CoA

Names: acetyl-CoA C-acyltransferase
EC numbers: 2.3.1.16 (acetyl-CoA C-acyltransferase)
Source identifiers: MetaCyc RXN-14394, Rhea 47460, ModelSEED rxn44968
MetaNetX MNXR118665
